(S)-allantoin degradation in Salmonella newport (strain SL254)

Class: Nitrogen metabolism

Member: Ureidoglycolate lyase, gene allA (SNSL254_A0569), UniProt B4SXM1, EC 4.3.2.3
  (S)-ureidoglycolate = urea + glyoxylate [RHEA:11304]
  Cofactors: Ni(2+)
  Evidence for the pathway: by sequence model

Sub-pathway: allantoate from (S)-allantoin
Step 1 of 1: Allantoinase, gene allB (SNSL254_A0576), UniProt B4SXM8, EC 3.5.2.5
  (S)-allantoin + H2O = allantoate + H(+) [RHEA:17029]
  Cofactors: Zn(2+)
  Function: Catalyzes the conversion of allantoin (5-ureidohydantoin) to allantoic acid by hydrolytic cleavage of the five-member hydantoin ring.
  Evidence for the pathway: by sequence model
